Organism: Homo sapiens
Source: CORUM
Cell line: MCF7 cells
Purification: coimmunoprecipitation; molecular sieving; chromatin immunoprecipitation assay
Reference: PMID 25303530

Subunits (10):
- ESR1 (estrogen receptor 1): Estrogen receptor
- FOS (Fos proto-oncogene, AP-1 transcription factor subunit): Protein c-Fos
- FOXA1 (forkhead box A1): Hepatocyte nuclear factor 3-alpha
- GATA3 (GATA binding protein 3): Trans-acting T-cell-specific transcription factor GATA-3
- PRKDC (protein kinase, DNA-activated, catalytic subunit): DNA-dependent protein kinase catalytic subunit
- RARG (retinoic acid receptor gamma): Retinoic acid receptor gamma
- STAT1 (signal transducer and activator of transcription 1): Signal transducer and activator of transcription 1-alpha/beta
- TFAP2C (transcription factor AP-2 gamma): Transcription factor AP-2 gamma
- XRCC5 (X-ray repair cross complementing 5): X-ray repair cross-complementing protein 5
- XRCC6 (X-ray repair cross complementing 6): X-ray repair cross-complementing protein 6

Complex: MegaTrans complex
The most strongly activated estrogen (E2)-responsive enhancers are characterized by trans-recruitment and in situ assembly of a large 1–2 MDa complex of diverse DNA-binding transcription factors by ERalpha at ERE-containing enhancers. The complex appears to be recruited/assembled in trans on ERalpha-bound functional enhancers and requires the presence of ESR1 (ERalpha) and the ESR1 agonist estradiol (E2). The MegaTrans complex migrates as a 1-2 MDa complex. The authors suggest that the subunit composition of the MegaTrans complex may vary.
Synonyms: ESR1-FOS-FOXA1-GATA3-PRKDC-RARG-STAT1-TFAP2C-XRCC5-XRCC6 complex
Functions: nucleus; regulation of DNA-templated transcription; cellular response to hormone stimulus; cellular response to retinoic acid; cellular response to estrogen stimulus
Drugs: Using quantitative PCR and chromatin immunoprecipitation experiments in MCF-7 cells, it was shown that estradiol (E2) increases the activity of the MegaTrans complex (PMID: 25303530).
